Complex: GCGR-glucagon complex
Species: Homo sapiens
Database: CORUM
Description: Binding of the glucagon peptide to the glucagon receptor (GCGR) triggers the release of glucose from the liver during fasting; thus GCGR plays an important role in glucose homeostasis (PMID: 23863937). Pro-glucagon is post-translationally cleaved into several chains, the pro-glucagon-derived peptide in this complex is glucagon.
Functions: G protein-coupled receptor signaling pathway; response to glucagon; glucose homeostasis
Drugs: Binding of the glucagon peptide to the glucagon receptor (GCGR) triggers the release of glucose from the liver during fasting; thus GCGR plays an important role in glucose homeostasis (PMID: 23863937). Dasiglucagon is a peptide analogue of human glucagon. It comprises 29 amino acids, with seven substitutions that increase solubility and physicochemical stability. As a glucagon receptor agonist, dasiglucagon activates glucagon receptors in the liver, thereby increasing blood glucose concentrations and stimulating glycogen breakdown and the release of glucose (PMID: 34047955).
Cell line: in vitro
Purification: x-ray crystallography
Reference: PMID 23863937

Subunits (2):
- GCG (glucagon): Pro-glucagon
- GCGR (glucagon receptor): Glucagon receptor
